A lipid-related gene of Mus musculus (LIPID MAPS Proteome Database).

Cofactor: Note=Iron. ;
Similarity: Belongs to the fatty acid desaturase family.
GO function: iron ion binding (IEA); stearoyl-CoA 9-desaturase activity (IEA)
GO process: fatty acid biosynthetic process (IEA)
GO component: endoplasmic reticulum (IEA); integral component of membrane (IEA)
Domains: Fatty acid desaturase, type 1; Fatty acid desaturase, type 1, C-terminal; Fatty acid desaturase, type 1, core

Name of this entry: Scd3, stearoyl-coenzyme A desaturase 3 (Mus musculus).